Ortholog: Bacillus phage exonuclease
KEGG ortholog K27442
